NAD(+) biosynthesis in Exiguobacterium sp. (strain ATCC BAA-1283 / AT1b)

Class: Cofactor biosynthesis

Sub-pathway: NAD(+) from deamido-NAD(+) (ammonia route)
Step 1 of 1: NH(3)-dependent NAD(+) synthetase, gene nadE (EAT1b_2773), UniProt C4L5A2, EC 6.3.1.5
  deamido-NAD(+) + NH4(+) + ATP = AMP + diphosphate + NAD(+) + H(+) [RHEA:21188]
  Function: Catalyzes the ATP-dependent amidation of deamido-NAD to form NAD. Uses ammonia as a nitrogen source.
  Evidence for the pathway: by sequence model
